MNXR133120: lignin peroxidase

Reaction: homoveratric acid (MNXM56648) + H2O2 (MNXM732620) = Acceptor (MNXM8975) + 2 H2O (WATER)
Not balanced or not checked.
Compounds:
- homoveratric acid (MNXM56648; chebi:86655), C10H12O4, charge 0, SMILES COC1=C(OC)C=C(CC(=O)O)C=C1
- H2O2 (MNXM732620; chebi:16240), H2O2, charge 0, SMILES [H]OO[H]
- Acceptor (MNXM8975; keggC:C00028)
- H2O (WATER; mnx:WATER), H2O, charge 0, SMILES [H]O[H]
EC numbers: 1.11.1.14 (lignin peroxidase)

The same reaction in each source database:
- SABIO-RK 7006: H2O2 + Homoveratric acid = 2 H2O + Oxidized donor
